PBT-3
Type: synthetic organic

Targets:
TP receptor [TBXA2R] (antagonist; pIC50 5.9; human; PMID 14560042)
TP receptor [TBXA2R] (antagonist; pIC50 6.7; human; PMID 14560042)